# Dent disease
KEGG disease H00694
Category: Urinary system disease

Dent disease is a renal tubular disorder characterized by manifestations of proximal tubule dysfunction, including low-molecular-weight proteinuria, hypercalciuria, nephrolithiasis, nephrocalcinosis, and progressive renal failure. The disease is caused by mutations in either the CLCN5 or OCRL1 genes. CLCN5 encodes a member of the ClC family of chloride ion channels and ion transporters. OCRL1 encodes a phosphatidylinositol bisphosphate (PIP2) 5-phosphatase and mutations are also associated with Lowe Syndrome.

## Genes
- (DENT1) CLCN5 (chloride voltage-gated channel 5)
- (DENT2) OCRL (OCRL inositol polyphosphate-5-phosphatase)

## Pathways
- Inositol phosphate metabolism (hsa00562)
- Phosphatidylinositol signaling system (hsa04070)

## Parent group
- X-linked hypercalciuric nephrolithiasis

## Classification
- Human diseases in ICD-11 classification > 16 Diseases of the genitourinary system > Diseases of the urinary system > GB90  Certain specified disorders of kidney or ureter

## Cross-references
- ICD-11: GB90.4Y
- MeSH: D057973
- OMIM: 300009 300555

## References
- Devuyst O and Thakker RV. Dent's disease. Orphanet J Rare Dis 5:28 (2010) doi:10.1186/1750-1172-5-28
- Hoopes RR Jr et al. Evidence for genetic heterogeneity in Dent's disease. Kidney Int 65:1615-20 (2004) PMID:15086899 [DENT1]
- Hoopes RR Jr et al. Dent Disease with mutations in OCRL1. Am J Hum Genet 76:260-7 (2005) PMID:15627218 [DENT2]
